Molecular mechanisms of autophagy
Natural products reshape osteosarcoma cell fate: promoting cell death. Binghan Yan, et al. Front Pharmacol. 2026 Jun 18;17(NA). PMC13323253, F2

(A) Molecular mechanisms of autophagy. Autophagy is an evolutionarily conserved, dynamic process characterized by degradation. It involves several stages, including initiation, nucleation, elongation, maturation, and degradation. During this process, intracellular components and damaged organelles are progressively transported to lysosomes for breakdown and recycling. However, excessive activation of autophagy causes autophagic cell death. (B) Autophagy in osteosarcoma. Autophagy-related factors precisely regulate the autophagic process in osteosarcoma cells by modulating key signaling pathways (e.g., PI3K/Akt/mTOR and mTOR/ULK1), as well as by controlling the expression and activity of autophagy-related proteins (e.g., LC3, Beclin-1, p62, and Atg5)

Candidate Homo sapiens genes, from OCR of the figure and alias matching: ATG7, ATG10, ULK1, ATG12, ATG5, ATG3, SPRED2, COPS3
